Possible Homo sapiens genes, matched automatically to the figure's text: BMP1, TLL1, TLL2, ACVR2B, SMAD2, SMAD3, SMAD4

Caption: Regulation of myostatin activity and muscle growth. Myostatin is negatively regulated by various naturally-occurring binding proteins. When not bound to these inhibitory proteins, myostatin signals by binding initially to the two activin type II receptors, ACVR2 and ACVR2B, which then leads to binding and activation of the type I receptors, ALK4 and/or ALK5. Signaling through this pathway results in inhibition of muscle growth. Ligand “X” refers to the as yet unidentified TGF-ß related ligand or ligands that cooperate with myostatin to limit muscle growth. Components shown in red act to block muscle growth, and components shown in green act to promote muscle growth. As described in the text, ligand “X” can be blocked by either follistatin or FSTL-3, but whether ligand “X” can also be inhibited by other regulatory components is not known.
Paper: Extracellular Regulation of Myostatin: A Molecular Rheostat for Muscle Mass. Se-Jin Lee. Immunol Endocr Metab Agents Med Chem. 2010;10:183-194. PMC3060380, F1
Pathway figure: Myostatin activity and muscle growth
